yeast-GEM: Phenylalanine, tyrosine and tryptophan biosynthesis
Organism: Saccharomyces cerevisiae S288C
21 reactions and 14 genes.

1. 2-deoxy-D-arabino-heptulosonate 7-phosphate synthetase, EC 2.5.1.54
   D-erythrose 4-phosphate + H2O + phosphoenolpyruvate -> 7-phospho-2-dehydro-3-deoxy-D-arabino-heptonic acid + phosphate  (mitochondrion)
   Genes: ARO3 or ARO4

2. 3-deoxy-D-arabino-heptulosonate 7-phosphate synthetase, EC 2.5.1.54
   D-erythrose 4-phosphate + H2O + phosphoenolpyruvate -> 7-phospho-2-dehydro-3-deoxy-D-arabino-heptonic acid + phosphate  (cytoplasm)
   Genes: ARO4 or ARO3
   Evidence: PMID 2880280

3. 3-dehydroquinate synthase, EC 1.1.1.25, 2.5.1.19, 2.7.1.71, 4.2.1.10, 4.2.3.4
   7-phospho-2-dehydro-3-deoxy-D-arabino-heptonic acid -> 3-dehydroquinate + phosphate  (cytoplasm)
   Genes: ARO1
   Evidence: PMID 6355828

4. 3-dehydroquinate dehydratase, EC 1.1.1.25, 2.5.1.19, 2.7.1.71, 4.2.1.10, 4.2.3.4
   3-dehydroquinate -> 3-dehydroshikimate + H2O  (cytoplasm)
   Genes: ARO1

5. shikimate dehydrogenase, EC 1.1.1.25, 2.5.1.19, 2.7.1.71, 4.2.1.10, 4.2.3.4
   3-dehydroshikimate + H+ + NADPH -> NADP(+) + shikimate  (cytoplasm)
   Genes: ARO1
   Evidence: PMID 6355828

6. shikimate kinase, EC 1.1.1.25, 2.5.1.19, 2.7.1.71, 4.2.1.10, 4.2.3.4
   ATP + shikimate -> 3-phosphoshikimic acid + ADP + H+  (cytoplasm)
   Genes: ARO1
   Evidence: PMID 6355828

7. 3-phosphoshikimate 1-carboxyvinyltransferase, EC 1.1.1.25, 2.5.1.19, 2.7.1.71, 4.2.1.10, 4.2.3.4
   3-phosphoshikimic acid + phosphoenolpyruvate -> 5-O-(1-carboxyvinyl)-3-phosphoshikimic acid + phosphate  (cytoplasm)
   Genes: ARO1
   Evidence: PMID 6355828

8. chorismate synthase, EC 4.2.3.5
   5-O-(1-carboxyvinyl)-3-phosphoshikimic acid -> chorismate + phosphate  (cytoplasm)
   Genes: ARO2
   Evidence: PMID 8971708

9. anthranilate synthase, EC 4.1.3.27
   chorismate + L-glutamine -> anthranilate + H+ + L-glutamate + pyruvate  (cytoplasm)
   Genes: TRP2 and TRP3
   Evidence: PMID 8001582

10. anthranilate phosphoribosyltransferase, EC 2.4.2.18
   anthranilate + PRPP -> diphosphate + N-(5-phospho-beta-D-ribosyl)anthranilate  (cytoplasm)
   Genes: TRP4

11. phosphoribosylanthranilate isomerase, EC 5.3.1.24
   N-(5-phospho-beta-D-ribosyl)anthranilate -> 1-(2-carboxyphenylamino)-1-deoxy-D-ribulose 5-phosphate  (cytoplasm)
   Genes: TRP1
   Evidence: PMID 348687

12. indole-3-glycerol-phosphate synthase, EC 4.1.1.48, 4.1.3.27
   1-(2-carboxyphenylamino)-1-deoxy-D-ribulose 5-phosphate + H+ -> 1-C-(indol-3-yl)glycerol 3-phosphate + CO2 + H2O  (cytoplasm)
   Genes: TRP3
   Evidence: PMID 6323449

13. tryptophan synthase (indoleglycerol phosphate), EC 4.2.1.20
   1-C-(indol-3-yl)glycerol 3-phosphate + L-serine -> glyceraldehyde 3-phosphate + H2O + L-tryptophan  (cytoplasm)
   Genes: TRP5
   Evidence: PMID 6342605

14. tryptophan transaminase, EC 2.6.1.39, 2.6.1.57
   2-oxoglutarate + L-tryptophan -> indole-3-pyruvate + L-glutamate  (cytoplasm)
   Genes: ARO8
   Evidence: PMID 9491082, 9491083

15. phenylalanine transaminase, EC 2.6.1.39, 2.6.1.57
   2-oxoglutarate + L-phenylalanine <-> keto-phenylpyruvate + L-glutamate  (cytoplasm)
   Genes: ARO8
   Evidence: PMID 9491082, 9491083
   Note: MetaNetX ID curated (PR #220)

16. phenylalanine transaminase, EC 2.6.1.58, 2.6.1.7
   L-phenylalanine + pyruvate <-> keto-phenylpyruvate + L-alanine  (cytoplasm)
   Genes: ARO9
   Evidence: PMID 9491082, 9491083
   Note: MetaNetX ID curated (PR #220) | KEGG ID curated (PR #220)

17. tryptophan transaminase, EC 2.6.1.57, 2.6.1.7
   keto-phenylpyruvate + L-tryptophan -> indole-3-pyruvate + L-phenylalanine  (cytoplasm)
   Genes: ARO9
   Evidence: PMID 9491082, 9491083

18. tyrosine transaminase, EC 2.6.1.57, 2.6.1.7
   3-(4-hydroxyphenyl)pyruvate + L-alanine <-> L-tyrosine + pyruvate  (cytoplasm)
   Genes: ARO9
   Evidence: PMID 9491082, 9491083

19. chorismate mutase, EC 5.4.99.5
   chorismate -> prephenate  (cytoplasm)
   Genes: ARO7
   Evidence: PMID 3027508

20. prephenate dehydratase, EC 4.2.1.51
   H+ + prephenate -> CO2 + H2O + keto-phenylpyruvate  (cytoplasm)
   Genes: PHA2
   Evidence: PMID 7502583
   Note: MetaNetX ID curated (PR #220)

21. prephenate dehydrogenase (NADP), EC 1.3.1.12
   NAD + prephenate -> 3-(4-hydroxyphenyl)pyruvate + CO2 + NADH  (cytoplasm)
   Genes: TYR1
   Evidence: PMID 2697638

Genes: ARO3, ARO4, ARO1, TRP4, TRP2, TRP3, ARO7, ARO2, ARO8, TRP1, PHA2, TYR1, TRP5, ARO9